sodium cyanoborohydride
Oryctolagus cuniculus, Comparative Toxicogenomics Database, MeSH C009282

Interactions in context:
- sodium cyanoborohydride affects the reaction [3,4-dihydroxyphenylacetaldehyde binds to and affects the metabolism of GAPDH protein] (PMID 19537779)
